L-arginine biosynthesis in Bacillus mycoides (strain KBAB4) (Bacillus weihenstephanensis)

Class: Amino-acid biosynthesis

Regulator: Arginine repressor, gene argR (BcerKBAB4_4027), UniProt A9VGC9
  Location: Cytoplasm
  Function: Regulates arginine biosynthesis genes.

Sub-pathway: N(2)-acetyl-L-ornithine from L-glutamate
Step 2 of 4: Acetylglutamate kinase, gene argB (BcerKBAB4_3963), UniProt A9VG70, EC 2.7.2.8
  N-acetyl-L-glutamate + ATP = N-acetyl-L-glutamyl 5-phosphate + ADP [RHEA:14629]
  Location: Cytoplasm
  Function: Catalyzes the ATP-dependent phosphorylation of N-acetyl-L-glutamate.
  Evidence for the pathway: by sequence model
Step 3 of 4: N-acetyl-gamma-glutamyl-phosphate reductase, gene argC (BcerKBAB4_3965), UniProt A9VG72, EC 1.2.1.38
  N-acetyl-L-glutamate 5-semialdehyde + phosphate + NADP(+) = N-acetyl-L-glutamyl 5-phosphate + NADPH + H(+) [RHEA:21588]
  Location: Cytoplasm
  Function: Catalyzes the NADPH-dependent reduction of N-acetyl-5-glutamyl phosphate to yield N-acetyl-L-glutamate 5-semialdehyde.
  Evidence for the pathway: by sequence model

Sub-pathway: carbamoyl phosphate from bicarbonate
Step 1 of 1: Carbamoyl phosphate synthase large chain, gene carB (BcerKBAB4_3713), UniProt A9VTC6, EC 6.3.4.16, 6.3.5.5
  hydrogencarbonate + L-glutamine + 2 ATP + H2O = carbamoyl phosphate + L-glutamate + 2 ADP + phosphate + 2 H(+) [RHEA:18633]
  hydrogencarbonate + NH4(+) + 2 ATP = carbamoyl phosphate + 2 ADP + phosphate + 2 H(+) [RHEA:18029]
  Cofactors: Mg(2+), Mn(2+)
  Evidence for the pathway: by sequence model

Sub-pathway: L-arginine from L-ornithine and carbamoyl phosphate
Step 2 of 3: Argininosuccinate synthase, gene argG (BcerKBAB4_4460), UniProt A9VKE1, EC 6.3.4.5
  L-citrulline + L-aspartate + ATP = 2-(N(omega)-L-arginino)succinate + AMP + diphosphate + H(+) [RHEA:10932]
  Location: Cytoplasm
  Evidence for the pathway: by sequence model
Step 3 of 3: Argininosuccinate lyase, gene argH (BcerKBAB4_4459), UniProt A9VKE0, EC 4.3.2.1
  2-(N(omega)-L-arginino)succinate = fumarate + L-arginine [RHEA:24020]
  Location: Cytoplasm
  Evidence for the pathway: by sequence model
